diacylglycerol O-acyltransferase 2
Class: enzyme
Family: Acyltransferases
Genes: human DGAT2; mouse Dgat2; rat Dgat2

Ligands:
PF-07202954 (inhibitor, inhibition; pIC50 8.0; human; PMID 37849537)
ervogastat (inhibitor, inhibition; pIC50 6.1; rat; PMID 36322383)
ervogastat (inhibitor, inhibition; pIC50 7.8; human; PMID 36322383)